A KEGG ortholog group

## Functional classification
KEGG Orthology (KO) > Brite Hierarchies > Protein families: signaling and cellular processes > G protein-coupled receptors
G protein-coupled receptors > Others > Chemoreception > Vomeronasal pheromone

The ortholog described above: vomeronasal 1 receptor
KEGG ortholog K04614
Symbol: V1R

## Genes in model organisms
Homo sapiens (human): VN1R2, VN1R3, VN1R4, VN1R5, VN1R1
Mus musculus (house mouse): Vmn1r223, Vmn1r186, Vmn1r187, Vmn1r79, Vmn1r243, Vmn1r101, Gm10670, Vmn1r246, Vmn1r114, Vmn1r126, Vmn1r131, Vmn1r247, Vmn1r248, Vmn1r138, Gm16451, Vmn1r250, Vmn1r253, Vmn1r149, Gm10665, Vmn1r256, Vmn1r158, Vmn1r258, Vmn1r259, Vmn1r166, Vmn1r168, Vmn1r169, Vmn1r242, Vmn1r100, Vmn1r112, Vmn1r130, Vmn1r132, Vmn1r137, Vmn1r165, Vmn1r2, Vmn1r3, Vmn1r261, Vmn1r86, Vmn1r88, Vmn1r95, Vmn1r238, Vmn1r184, Vmn1r196, Vmn1r221, Vmn1r48, Vmn1r47, Vmn1r43, Vmn1r42, Vmn1r52, V1ra8, Vmn1r54, Vmn1r50, Vmn1r53, Vmn1r44, Vmn1r40, Vmn1r46, Vmn1r41, Vmn1r10, Vmn1r29, Vmn1r11, Vmn1r13, Vmn1r15, Vmn1r14, Vmn1r25, Vmn1r37, Vmn1r36, Vmn1r35, Vmn1r38, Vmn1r33, Vmn1r32, Vmn1r17, Vmn1r26, Vmn1r24, Vmn1r5, Vmn1r6, Vmn1r4, Vmn1r30, Vmn1r22, Vmn1r23, Vmn1r28, Vmn1r18, Vmn1r19, Vmn1r21, Vmn1r16, Vmn1r9, Vmn1r8, Vmn1r27, Vmn1r229, Vmn1r226, Vmn1r228, Vmn1r232, Vmn1r225, Vmn1r227, Vmn1r231, Vmn1r230, Vmn1r234, Vmn1r235, Vmn1r237, Vmn1r236, Vmn1r233, Vmn1r73, Vmn1r80, Vmn1r76, Vmn1r74, Vmn1r75, Vmn1r78, Vmn1r83, Vmn1r81, Vmn1r-ps103, Vmn1r200, Vmn1r199, Vmn1r214, Vmn1r213, Vmn1r206, Vmn1r205, Vmn1r208, Vmn1r215, Vmn1r198, Vmn1r201, Vmn1r218, Vmn1r195, Vmn1r202, Vmn1r193, Vmn1r89, Vmn1r87, Vmn1r70, Vmn1r67, Vmn1r66, Vmn1r185, Vmn1r84, Vmn1r82, Vmn1r210, Vmn1r203, Vmn1r220, Vmn1r219, Vmn1r217, Vmn1r222, Vmn1r212, Vmn1r211, Vmn1r197, Vmn1r216, Vmn1r183, Vmn1r51, Vmn1r45, Vmn1r178, Vmn1r180, Vmn1r49, Vmn1r69, Vmn1r72, Vmn1r189, Vmn1r192, Vmn1r85, Vmn1r71, Vmn1r188, Vmn1r55, Vmn1r177, Vmn1r123, Vmn1r119, Vmn1r59, Vmn1r64, Vmn1r179, V1rd19, V1rd18, Vmn1r181, Vmn1r93, Vmn1r174, Vmn1r207, Vmn1r209, Vmn1r7, Vmn1r20, Vmn1r249, Vmn1r245, Vmn1r151, Vmn1r244, Vmn1r122, Vmn1r120, Vmn1r113, Vmn1r173, Vmn1r34, Vmn1r39, Vmn1r176, Vmn1r170, Vmn1r240, Vmn1r94, Vmn1r241, Vmn1r160, Vmn1r129, Vmn1r127, Vmn1r167, Vmn1r175, Vmn1r1, Vmn1r194, Vmn1r12, Vmn1r31, Vmn1r90, Vmn1r68, Vmn1r77, Vmn1r191, Vmn1r204, Vmn1r60, Vmn1r61, Vmn1r57, Vmn1r224, Vmn1r91, Vmn1r252, Vmn1r103, Vmn1r104, Vmn1r128, Vmn1r125, Vmn1r121, Vmn1r118, Vmn1r117, Vmn1r116, Vmn1r115, Vmn1r111, Vmn1r135, Vmn1r139, Vmn1r142, Vmn1r143, Vmn1r251, Vmn1r254, Vmn1r152, Vmn1r255, Vmn1r155, Vmn1r257, Vmn1r157, Vmn1r163, Vmn1r260, Vmn1r124, Vmn1r159, Vmn1r107, Vmn1r172, Vmn1r148, Vmn1r171, Vmn1r65, Vmn1r58, Vmn1r56, Vmn1r62, Vmn1r63
Rattus norvegicus (rat): Vom1r9, Vom1r13, Vom1r16, Vom1r39, Vom1r60, Vom1r103, Vom1r34, Vom1r17, Vom1r112, 100911184, Vom1r40, Vom1r75, Vom1r113, 120093107, 120097724, Vom1r2-ps2, Vom1r34l1, 134478863, 134484885, 134485100, Vom1r90, Vom1r101, Vom1r97, Vom1r102, Vom1r53, Vom1r100, Vom1r108, Vom1r54, Vom1r20, Vom1r58, Vom1r79, Vom1r21, Vom1r30, Vom1r6, Vom1r88, Vom1r1, Vom1r82, Vom1r4, Vom1r3, Vom1r80, Vom1r70, Vom1r76, Vom1r72, Vom1r71, Vom1r5, Vom1r86, Vom1r84, Vom1r87, Vom1r85, Vom1r69, Vom1r22, Vom1r2, Vom1r44, Vom1r68, Vom1r8, Vom1r7, Vom1r107, Vom1r41, Vom1r74, Vom1r67, Vom1r36, Vom1r94, Vom1r47, Vom1r50, Vom1r35, Vom1r49, Vom1r73, Vom1r37, Vom1r78, Vom1r77, Vom1r96, Vom1r89, Vom1r56, Vom1r43, Vom1r61, Vom1r24, Vom1r32, Vom1r46, Vom1r45, Vom1r23, Vom1r62, Vom1r59, Vom1r66, Vom1r29, Vom1r98, Vom1r95, Vom1r57, Vom1r27, Vom1r110, Vom1r11, Vom1r83, Vom1r10, Vom1r42, Vom1r15, Vom1r12, Vom1r38, Vom1r28, Vom1r106, Vom1r92, Vom1r63, Vom1r31, Vom1r81, Vom1r93, Vom1r99, Vom1r104, Vom1r65, Vom1r55
Danio rerio (zebrafish): ora2, ora1

## Cross-references
GO: 0016503
TC: 9.A.14.12

## References
Rodriguez I et al. A putative pheromone receptor gene expressed in human olfactory mucosa. Nat Genet 26:18-9 (2000) doi:10.1038/79124
